# NagC regulon

Organism: Aeromonas salmonicida subsp. salmonicida A449
Source: RegPrecise 3
Regulator type: Transcription factor
Regulation mode: repressor
Size: 8 genes in 3 operons
Method: comparative genomics reconstruction; positions are relative to the first gene's start codon

Regulated operons:
Operon nagE-hex
  Site: TTGTTTTATAGCGTAAATAAA at -208 (score 5.8)
  nagE (ASA_2827): PTS system, N-acetylglucosamine-specific IIA component (EC 2.7.1.69) / PTS system, N-acetylglucosamine-specific IIB component (EC 2.7.1.69) / PTS system, N-acetylglucosamine-specific IIC component (EC 2.7.1.69)
  hex (ASA_2826): Beta-hexosaminidase (EC 3.2.1.52)
Operon ptsH-ptsI-crr
  Site: TTATTTTTCGTTATAAAATAA at -228 (score 6.1)
  ptsH (ASA_3060): Phosphocarrier protein of PTS system
  ptsI (ASA_3061): Phosphoenolpyruvate-protein phosphotransferase of PTS system (EC 2.7.3.9)
  crr (ASA_3062): PTS system, glucose-specific IIA component (EC 2.7.1.69)
Operon nagB-nagA-nagC
  Site: TTTATTTACGCTATAAAACAA at -86 (score 5.8)
  nagB (ASA_2828): Glucosamine-6-phosphate deaminase (EC 3.5.99.6)
  nagA (ASA_2829): N-acetylglucosamine-6-phosphate deacetylase (EC 3.5.1.25)
  nagC (ASA_2830): N-acetylglucosamine-6P-responsive transcriptional repressor NagC, ROK family

Biological process: N-acetylglucosamine utilization
Effector: N-acetylglucosamine-6-phosphate
Regulator family: ROK
Regulator locus tag: ASA_2830
Regulog: NagC - Psychromonadaceae/Aeromonadales
